# CLA4

Organism: Saccharomyces cerevisiae
Source: iPTMnet
Note: the organism is that of the substrates

Substrates (phosphorylation sites) (4):
- HBT1 (Hbt1p): S1036 (PhosphoGRID); PMID 18407956, 19779198, 19795423, 19823750, 21177495
- STF2 (ATPase-stabilizing factor family protein): S69 (PhosphoGRID); PMID 11875433, 17287358, 17563356, 19684113, 19779198, 19795423, 19823750, 21177495
- GSR1 (Gsr1p): S11 (PhosphoGRID); S23 (PhosphoGRID); T13 (PhosphoGRID); PMID 11875433, 17287358, 19684113, 19795423, 19823750, 21177495, 19779198, 20702584
- SWE1 (tyrosine protein kinase SWE1): S111 (PhosphoGRID); S136 (PhosphoGRID); S312 (PhosphoGRID); S379 (PhosphoGRID); S395 (PhosphoGRID); S438 (PhosphoGRID); T688 (PhosphoGRID); S111 (UniProt); S136 (UniProt); S312 (UniProt); S379 (UniProt); S395 (UniProt); S438 (UniProt); T688 (UniProt); PMID 15037762, 16096060, 19779198, 20489023
